Data on one enzyme class from the literature (BRENDA) (part 1 of 24)
Reaction: (Xylbeta(1-4))n + H2O = (Xylbeta(1-4))n-m + (Xylbeta(1-4))m

Chen, W.P.; Matsuo, M.; Yasui, T. beta-1,3-Xylanase and beta-1,4-xylanase action on rhodymenan (1986), Agric. Biol. Chem., 50, 1195-1200.
Organisms: Streptomyces sp.
Substrates and products: rhodymenan + H2O -> ? (product: 3-O-beta-xylopyranosyl-4-O-beta-D-xylopyranosyl-D-xylose + xylose)
Localisation: extracellular

Patchett, M.L.; Neal, T.L.; Schofield, L.R.; Strange, R.C.; Daniel, R.M.; Morgan, H.W. Heat treatment purification of thermostable cellulase and hemicellulase enzymes expressed in E. coli (1989), Enzyme Microb. Technol., 11, 113-115.
Organisms: Caldicellulosiruptor saccharolyticus
Cloning: expression in Escherichia coli
Purification: heat treatment purification

John, M.; Schmidt, J. Xylanases and beta-xylosidase of Trichoderma lignorum (1988), Methods Enzymol., 160, 662-671.
Organisms: Trichoderma viride
Substrates and products: 1,4-beta-D-xylan + H2O -> ?
Purification: xylanase A and B

Deshpande, V.; Lachke, A.; Mishra, C.; Keskar, S.; Rao, M. Mode of action and properties of xylanase and beta-xylosidase from Neurospora crassa (1986), Biotechnol. Bioeng., 28, 1832-1837.
Organisms: Neurospora crassa
Inhibitors (-): PCMB 20 mM, complete inhibition

Rapp, P.; Wagner, F. Production and properties of xylan-degrading enzymes from Cellulomonas uda (1986), Appl. Environ. Microbiol., 51, 746-752.
Organisms: Cellulomonas uda
Natural substrates and products: 1,4-beta-D-xylan + H2O -> ? (formation of the enzyme is induced by xylotriose and repressed by xylose)
Substrates and products: 1,4-beta-D-xylan + H2O -> ? (product: xylobiose, xylotriose, xylose and small amounts of xylotetraose)
Inhibitors (-): xylose (competitive)
pH optimum: 5.8
Temperature optimum: 58 °C
Thermal stability: 45 °C (1 h, 5% loss of activity); 50 °C (1 h, 24% loss of activity); 55 °C (half-life); 60 °C (half-life: 10 min)

Lappalainen, A. Purification and characterization of xylanolytic enzymes from Trichoderma reesei (1986), Biotechnol. Appl. Biochem., 8, 437-448.
Organisms: Trichoderma reesei
Substrates and products: 1,4-beta-D-xylan + H2O -> ? (insoluble birch xylan; product: xylobiose and higher xylo-oligomers as main hydrolysis products); 1,4-beta-D-xylan + H2O -> ? (oat hulls xylan; product: xylobiose and higher xylo-oligomers as main hydrolysis products); beta-glucan + H2O -> ?; carboxymethylcellulose + H2O -> ? (slight activity with xylanase I, no activity with xylanase II); glucomannan + H2O -> ? (slight activity with xylanase I, no activity with xylanase II); laminarin + H2O -> ? (xylanase I); O-acetyl-4-O-glucuronoxylan + H2O -> ?; pachyman + H2O -> ? (slight activity with xylanase I, no activity with xylanase II); pustulan + H2O -> ? (slight activity with xylanase I, no activity with xylanase II); starch + H2O -> ? (soluble starch)
Post-translational modification: glycoprotein (xylanase I contains 14% carbohydrate, xylanase II contains 8% carbohydrate)
Subunits: x * 32000, xylanase I, SDS-PAGE; x * 23000, xylanase II, SDS-PAGE
Molecular weight: 23000 Da (x * 23000, xylanase II, SDS-PAGE); 32000 Da (x * 32000, xylanase I, SDS-PAGE)
pH optimum: 4-5 (xylanase I and II)
Thermal stability: 40 °C (20 h, 10% loss of activity of xylanase I, xylanase II is stable); 50 °C (20 h, 27% loss of activity of xylanase I and II); 60 °C (20 h, 84% loss of activity of xylanase I, 76% loss of activity of xylanase II); 70 °C (20 h, complete inactivation)
Purification: xylanase I and II

Sandhu, J.S. Molecular cloning of Bacillus polymyxa (1->4)-beta-D-xylanase gene in Escherichia coli (1984), Enzyme Microb. Technol., 6, 271-274.
Organisms: Paenibacillus polymyxa
Cloning: expression in Escherichia coli

Sakka, K.; Kojima, Y.; Kondo, T.; Karita, S.; Shimada, K.; Ohmiya, K. Purification and characterization of xylanase A from Clostridium stercorarium F-9 and a recombinant Escherichia coli (1994), Biosci. Biotechnol. Biochem., 58, 1496-1499.
Organisms: Thermoclostridium stercorarium, Thermoclostridium stercorarium F-9
Substrates and products: 1,4-beta-D-xylan + H2O -> ? (xylan from oat spelt, xylanase A) [Thermoclostridium stercorarium, Thermoclostridium stercorarium F-9]; xylobiose + H2O -> ? (low activity, xylanase A) [Thermoclostridium stercorarium, Thermoclostridium stercorarium F-9]; xylotetraose + H2O -> ? (xylanase A; product: xylobiose + small amounts of xylose and xylotriose, xylanase A) [Thermoclostridium stercorarium, Thermoclostridium stercorarium F-9]; xylotriose + H2O -> xylobiose + xylose (xylanase A; product: xylanase A) [Thermoclostridium stercorarium, Thermoclostridium stercorarium F-9]
Inhibitors (-): Cu2+ (1 mM CuCl2, patial inhibition, xylanase A) [Thermoclostridium stercorarium]; Fe2+ (1 mM FeSO4, complete inhibition, xylanase A) [Thermoclostridium stercorarium]; Fe3+ (Fe2(SO4)3, 1 mM, complete inhibition, xylanase A) [Thermoclostridium stercorarium]; Hg2+ (1 mM HgCl2, complete inhibition, xylanase A) [Thermoclostridium stercorarium]; PCMB (1 mM, complete inhibition, xylanase A) [Thermoclostridium stercorarium]; Zn2+ (1 mM ZnCl2, patial inhibition, xylanase A) [Thermoclostridium stercorarium]
Subunits: x * 54000, recombinant xylanase A produced in Escherichia coli, SDS-PAGE [Thermoclostridium stercorarium]
Molecular weight: 54000 Da (x * 54000, recombinant xylanase A produced in Escherichia coli, SDS-PAGE) [Thermoclostridium stercorarium]
pH optimum: 7 (xylanase A) [Thermoclostridium stercorarium]
Temperature optimum: 75 °C (xylanase A) [Thermoclostridium stercorarium]
Thermal stability: 70 °C (10 min, xylanase A, stable) [Thermoclostridium stercorarium]
Purification: recombinant xylanase A produced in Escherichia coli [Thermoclostridium stercorarium]

Iefuji, H.; Chino, M.; Kato, M.; Iimura, Y. Acid xylanase from yeast Cryptococcus sp. S-2: purification, characterization, cloning, and sequencing (1996), Biosci. Biotechnol. Biochem., 60, 1331-1338.
Organisms: Cryptococcus sp. (in: Fungi)
Substrates and products: 1,4-beta-D-xylan + H2O -> ? (product: xylose + xylobiose + xylotriose + higher oligomers)
Specific activity: 87.5 µmol/min/mg
Subunits: x * 22000, SDS-PAGE
Molecular weight: 22000 Da (x * 22000, SDS-PAGE)
pH optimum: 2
pH range: 1-7 (pH 1.0: about 75% of maximal activity, pH 7.0: about 40% of maximal activity)
Temperature optimum: 40 °C
pH stability: 1-10 (1 h, 30°C, 19% loss of activity at pH 1, 90% loss of activity at pH 10.0)
Cloning: expression in Saccharomyces cerevisiae
Purification: acid xylanase

Yamaura, I.; Koga, T.; Matsumoto, T.; Kato, T. Purification and some properties of endo-1,4-beta-D-xylanase from a fresh-water mollusc, Pomacea insularus (de Ordigny) (1997), Biosci. Biotechnol. Biochem., 61, 615-620.
Organisms: Pomacea insularus
Substrates and products: 1,4-beta-D-xylan + H2O -> ? (birchwood xylan; product: xylobiose + xylotriose + xylotetraose + larger xylooligosaccharides)
Metals and ions: Ca2+ (1 mM CaCl2, strong activation); Na+ (1 mM NaCl, strong activation)
Inhibitors (-): Ag+ (AgNO3); Cu2+; dithiothreitol; Hg2+; N-bromosuccinimide; PCMB
Source tissue: viscus
Subunits: x * 47000, SDS-PAGE
Molecular weight: 47000 Da (x * 47000, SDS-PAGE)
pH optimum: 5.5
Temperature optimum: 45 °C
pH stability: 4.5-9.5 (35°C, 10 min, stable); 5-8.5 (40°C, 30 min, enzyme retains more than 85% of maximal activity at pH 5.0 and at pH 8.5)
Thermal stability: 45 °C (pH 6.9, 10 min, stable)

Biely, P.; Vrsanska, M. Xylanase of Cryptococcus albidus (1988), Methods Enzymol., 160, 638-648.
Organisms: Naganishia albida, Naganishia albida CCY 17-4-1
Substrates and products: 1,4-beta-D-xylan + H2O -> ? (all basic types of plant xylan; product: D-xylose + 1,4-beta-D-xylooligosaccharides) [Naganishia albida, Naganishia albida CCY 17-4-1]; 4-nitrophenyl beta-D-xylopyranoside + H2O -> 4-nitrophenol + beta-D-xylopyranose [Naganishia albida]; 4-O-methyl-D-glucurono-D-xylan + H2O -> ? [Naganishia albida, Naganishia albida CCY 17-4-1]; arabinoxylan + H2O -> ? (L-arabino-D-xylan) [Naganishia albida, Naganishia albida CCY 17-4-1]; rhodymenan + H2O -> ? (product: releases besides 1,4-beta-linked product, isomeric xylooligosaccharides containing 1,3-beta linkages) [Naganishia albida, Naganishia albida CCY 17-4-1]; xylobiose + H2O -> ? (no hydrolysis) [Naganishia albida, Naganishia albida CCY 17-4-1]; xyloheptaose + H2O -> xylobiose + xylotriose + xylotetraose [Naganishia albida]; xylohexaose + H2O -> ? [Naganishia albida]; xylooctaose + H2O -> xylobiose + xylotriose + xylotetraose [Naganishia albida]; xylopentaose + H2O -> ? [Naganishia albida]; xylotetraose + H2O -> ? [Naganishia albida]; xylotriose + H2O -> xylobiose + xylose [Naganishia albida]
Post-translational modification: glycoprotein (contains 27% carbohydrate) [Naganishia albida]
Subunits: x * 48000, SDS-PAGE [Naganishia albida]
Molecular weight: 26000-28000 Da (gel filtration) [Naganishia albida]; 48000 Da (x * 48000, SDS-PAGE) [Naganishia albida]
pH optimum: 5.4 (hydrolysis of xylan or 4-nitrophenyl-beta-D-xylopyranoside) [Naganishia albida]
pH stability: 5.4 (50°C, 0.1 M NaCl, half-life: 7 min) [Naganishia albida]
Thermal stability: 50 °C (pH 5.4, 0.1 M NaCl, half-life: 7 min) [Naganishia albida]
Storage: 4°C, stable for several months [Naganishia albida]; frozen, indefinitely stable [Naganishia albida]

Okada, H.; Shinmyo, A. Xylanase of Bacillus pumilus (1988), Methods Enzymol., 160, 632-637.
Organisms: Bacillus pumilus
Substrates and products: 1,4-beta-D-xylan + H2O -> ? (larchwood xylan; product: xylose + xylobiose + xylotriose + higher oligomers); xylotriose -> xylobiose + xylotetraose (trans-xylosidation activity)
Specific activity: 1780 µmol/min/mg
Post-translational modification: no modification (contains no carbohydrate)
Subunits: monomer (1 * 24000, SDS-PAGE)
Molecular weight: 20000 Da (equilibrium sedimentation); 24000 Da (1 * 24000, SDS-PAGE)
Temperature optimum: 45-50 °C
pH stability: 6.5 (stability optimum)
Thermal stability: 50 °C (half-life: 30 min); 60 °C (complete inactivation in 15 min)
Cloning: expression in Escherichia coli

Matsuo, M.; Yasui, T. Xylanase of Malbranchea pulchella var. sulfurea (1988), Methods Enzymol., 160, 671-674.
Organisms: Malbranchea pulchella
Substrates and products: 1,4-beta-D-xylan + H2O -> ?; arabinoxylan + H2O -> ? (product: xylobiose + arabinotetraose + smaller amounts of xylose, arabinoxylopentaose, xylotriose and traces of branched arabino-xylose oligosaccharides with a degree of polymerization from 4-9. Xylanase B produces less xylose but more xylotriose and xylotetraose than xylanase A); xylanase B shows high glycosyltransferase activity; xylobiose + H2O -> ? (no hydrolysis); xyloheptaose + H2O -> xylobiose + xylotriose + xylotetraose; xylooctaose + H2O -> xylobiose + xylotriose + xylotetraose; xylopentaose + H2O -> ? (product: xylose + xylobiose + xylotriose); xylotetraose + H2O -> ?; xylotriose + H2O -> xylobiose + xylose (weak activity)
Inhibitors (-): Cu2+ (1 mM); Hg2+ (0.1 mM)
Specific activity: 1475 µmol/min/mg (xylanase A); 1582 µmol/min/mg (xylanase B)
Subunits: x * 30000, xylanase B, SDS-PAGE; x * 21000, xylanase A, SDS-PAGE
Molecular weight: 21000 Da (x * 21000, xylanase A, SDS-PAGE); 30000 Da (x * 30000, xylanase B, SDS-PAGE)
pH optimum: 3.5 (xylanase A); 6-6.5; 6.5 (xylanase B)
Temperature optimum: 45 °C (xylanase A and B); 70 °C
pH stability: 2.5-6 (xylanase A, stable); 3.5-8 (xylanase B, stable); 6.7 (50°C, 30 min, stable)
Thermal stability: 40 °C (1 h, xylanase A is stable, 25% loss of activity of xylanase B); 50 °C (pH 6.7, 30 min, stable)
Storage: 4°C, 30 days, stable

Stewart, J.C.; Heptinstall, J. Cellulase and hemicellulase from Aspergillus fumigatus Fresenius (1988), Methods Enzymol., 160, 264-274.
Organisms: Aspergillus fumigatus
Purification: partial

Jurasek, L.; Paice, M.G. Xylanase A of Schizophyllum commune (1988), Methods Enzymol., 160, 659-662.
Organisms: Schizophyllum commune
Substrates and products: 1,4-beta-D-xylan + H2O -> ?
Post-translational modification: no modification (although the pure enzyme preparation contains carbohydrate, the protein does not appear to be glycosylated, since the carbohydrate can be removed by treatment with 1% SDS)
Subunits: monomer (1 * 21000, SDS-PAGE)
Molecular weight: 21000 Da (1 * 21000, SDS-PAGE)
pH optimum: 5
Temperature optimum: 50 °C
pH stability: 6-8 (stable)
Purification: xylanase A

Akiba, T.; Horikoshi, K. Xylanases of alkalophilic thermophilic Bacillus (1988), Methods Enzymol., 160, 655-659.
Organisms: Bacillus sp. (in: Bacteria)
Substrates and products: 1,4-beta-D-xylan + H2O -> ? (product: hydrolysis products formed by enzyme component I of strain W1 and W2 are xylobiose + xylotriose + xylotetraose + xylopentaose, xylose is not formed. Hydrolysis products formed by enzyme component I of strain W1 and W2 are xylose + xylobiose + xylotriose + xylopentaose, xylotetraose is not formed. Xylobiose is the predominant product); transferase activity; xylobiose + H2O -> ? (no hydrolysis); xylotriose + H2O -> xylobiose + xylose
Inhibitors (-): Ag+ (5 mM, enzyme component I and II of strain W1 and W2, partial inhibition); Cu2+ (5 mM, enzyme component I and II of strain W1 and W2, partial inhibition); EDTA (5 mM, enzyme component I and II of strain W1 and W2, partial inhibition); Hg2+ (5 mM, enzyme component I and II of strain W1 and W2, completely inhibited); mercuribenzoate (5 mM, 40% inhibition of enzyme component I of strain W1 and W2)
Subunits: x * 21500, enzyme component I from strain W1, SDS-PAGE; x * 22500, enzyme component II from strain W1, SDS-PAGE; monomer (1 * 50000, enzyme component II from strain W2, SDS-PAGE); monomer (1 * 49500, enzyme component II from strain W1, SDS-PAGE)
Molecular weight: 21500 Da (x * 21500, enzyme component I from strain W1, SDS-PAGE); 22500 Da (x * 22500, enzyme component II from strain W1, SDS-PAGE); 48500 Da (enzyme component II from strain W1, gel filtration); 49500 Da (1 * 49500, enzyme component II from strain W1, SDS-PAGE); 50000 Da (1 * 50000, enzyme component II from strain W2, SDS-PAGE); 51000 Da (enzyme component II from strain W2, gel filtration)
pH optimum: 6 (enzyme component I from strain W1 and strain W2); 7-9 (enzyme component II from strain W1 and strain W2)
Temperature optimum: 65 °C (enzyme component I from strain W1 and strain W2); 70 °C (enzyme component II from strain W1 and strain W2)
pH stability: 4.5-10 (1 h, 45°C, stable between pH 4.5 and 10.0, enzyme component I and II from strain W1 and W2, stable)

Yasui, T.; Marui, M.; Kusakabe, I.; Nakanishi, K. Xylanases of Streptomyces (1988), Methods Enzymol., 160, 648-654.
Organisms: Streptomyces sp., Streptomyces sp. No. 3137
Natural substrates and products: 1,4-beta-D-xylan + H2O -> ? (inductively produced) [Streptomyces sp., Streptomyces sp. No. 3137]
Substrates and products: 1,4-beta-D-xylan + H2O -> ? (corncob xylan; product: production of xylose and xylobiose as main products from hardwood xylan) [Streptomyces sp., Streptomyces sp. No. 3137]; 1,4-beta-D-xylan + H2O -> ? (hardwood xylan; product: production of xylose and xylobiose as main products from hardwood xylan) [Streptomyces sp., Streptomyces sp. No. 3137]
Inhibitors (-): Fe3+ [Streptomyces sp.]; Hg2+ [Streptomyces sp.]; N-bromosuccinimide (5 mM) [Streptomyces sp.]; SDS [Streptomyces sp.]
Post-translational modification: no modification (contains no carbohydrate) [Streptomyces sp.]
Subunits: monomer (1 * 50000, xylanase X-I, SDS-PAGE) [Streptomyces sp.]; monomer (1 * 25000, xylanase X-II-A and X-II-B, SDS-PAGE) [Streptomyces sp.]
Molecular weight: 25000 Da (1 * 25000, xylanase X-II-A and X-II-B, SDS-PAGE) [Streptomyces sp.]; 26680 Da (xylanase X-II-B, sedimentation analysis) [Streptomyces sp.]; 50000 Da (xylanase X-I, gel filtration) [Streptomyces sp.]
pH optimum: 5-6 (xylanase X-II-A and X-II-B) [Streptomyces sp.]; 5.5-6 (xylanase X-I) [Streptomyces sp.]
Temperature optimum: 60-65 °C [Streptomyces sp.]
pH stability: 1.5-11.5 (xylanase X-II-A and X-II-B, stable) [Streptomyces sp.]; 3-10.5 (xylanase X-I, stable) [Streptomyces sp.]
Thermal stability: 55 °C (pH 5.5, 30 min, stable) [Streptomyces sp.]
Purification: xylanase X-I, X-II-A and X-II-B [Streptomyces sp.]

Khowala, S.; Mukherjee, M.; Sengupta, S. Carboxymethyl xylan - a specific substrate directly differentiating backbone-hydrolysing and side chain-reacting beta-D-(1->4)-xylanases of the mushroom Termitomyces clypeatus (1988), Enzyme Microb. Technol., 10, 563-567.
Organisms: Termitomyces clypeatus
Substrates and products: carboxymethylxylan + H2O -> ? (product: digestion with xylanase X results in a rapid fall in viscosity. Xylanase D hydrolyzes only the substituent oligosaccharides of xylan without affecting the degree of polymerization of the polysaccharide)

Marui, M.; Nakanishi, K.; Yasui, T. Purification and properties of three types of xylanases induced by methyl beta-xyloside from Streptomyces sp. (1985), Agric. Biol. Chem., 49, 3399-3407.
Organisms: Streptomyces sp.
Natural substrates and products: 1,4-beta-D-xylan + H2O -> ? (inductively produced in medium containing methyl beta-xyloside)
Substrates and products: 1,4-beta-D-xylan + H2O -> ?; xylotetraose + H2O -> ?; xylotriose + H2O -> xylobiose + xylose
Inhibitors (-): Fe3+; Hg2+; N-bromosuccinimide (5 mM); SDS; SnCl2
Specific activity: 106 µmol/min/mg (xylanase II-A); 155 µmol/min/mg (xylanase II-B); 161 µmol/min/mg (xylanase X-I)
Source tissue: mycelium
Post-translational modification: no modification (contains no carbohydrate)
Subunits: monomer (1 * 50000, xylanase X-I, SDS-PAGE); monomer (1 * 25000, xylanase X-II-A and X-II-B, SDS-PAGE)
Molecular weight: 25000 Da (1 * 25000, xylanase X-II-A and X-II-B, SDS-PAGE); 26680 Da (xylanase X-II-B, sedimentation analysis); 50000 Da (xylanase X-I, gel filtration)
pH optimum: 5-6 (xylanase X-II-A and X-II-B); 5.5-6 (xylanase X-I)
Temperature optimum: 60-65 °C
pH stability: 1.5-11.5 (xylanase X-II-A and X-II-B, stable); 3-10.5 (xylanase X-I, stable)
Thermal stability: 55 °C (pH 5.5, 30 min, stable)
Purification: xylanase X-I, X-II-A and X-II-B

Okazaki, W.; Akiba, T.; Horikoshi, K.; Akahoshi, R. Purification and characterization of xylanases from alkalophilic thermophilic Bacillus spp. (1985), Agric. Biol. Chem., 49, 2033-2039.
Organisms: Bacillus sp. (in: Bacteria)
Substrates and products: 1,4-beta-D-xylan + H2O -> ? (product: hydrolysis products formed by enzyme component I of strain W1 and W2 are xylobiose + xylotriose + xylotetraose + xylopentaose, xylose is not formed. Hydrolysis products formed by enzyme component I of strain W1 and W2 are xylose + xylobiose + xylotriose + xylopentaose, xylotetraose is not formed. Xylobiose is the predominant product); transferase activity
Inhibitors (-): Cu2+; Hg2+ (5 mM, enzyme component I and II of strain W1 and W2, completely inhibited)
Molecular weight: 48500 Da (enzyme component II from strain W1, gel filtration); 51000 Da (enzyme component II from strain W2, gel filtration)
pH optimum: 6; 7-9
Temperature optimum: 65 °C (enzyme component I from strain W1 and strain W2); 70 °C
pH stability: 4.5-10 (1 h, 45°C, stable between pH 4.5 and 10.0, enzyme component I and II from strain W1 and W2, stable)
Thermal stability: 40 °C (pH 6.0, 10 min, enzyme component I from strain W1, stable up to); 50 °C (pH 6.0, 10 min, enzyme component I from strain W2, stable up to); 60 °C (pH 6.0, 10 min, enzyme component II from strain W1 and W2, stable up to)

Matsuo, M.; Yasui, T. Properties of xylanase of Malbranchea pulchella var. Sulfurea No. 48 (1985), Agric. Biol. Chem., 49, 839-841.
Organisms: Malbranchea pulchella
Substrates and products: 1,4-beta-D-xylan + H2O -> ? (product: xylose + xylobiose + xylotriose); xylotetraose + H2O -> ?; xylotriose + H2O -> xylobiose + xylose (weak activity)
pH optimum: 6-6.5
Temperature optimum: 70 °C

Frederick, M.M.; Kiang, C.H.; Frederick, J.R.; Reilly, P.J. Purification and characterization of endo-xylanases from Aspergillus niger. I. Two isozymes active on xylan backbones near branch points (1985), Biotechnol. Bioeng., 27, 525-532.
Organisms: Aspergillus niger
Substrates and products: 1,4-beta-D-xylan + H2O -> ? (hydrolyzes soluble xylan more rapidly than insoluble branched xylan)
Inhibitors (-): Al3+ (70 mM, xylanase I and II); Co2+ (70 mM, xylanase I and II); Cr3+ (70 mM, xylanase I and II); Cu2+ (70 mM, xylanase I and II); Fe3+ (70 mM, xylanase I and II); Hg2+ (0.07 mM, xylanase I and II)
Molecular weight: 12000 Da (xylanase I, gel filtration); 13500-14000 Da (xylanase II, gel filtration)
pH optimum: 5.5 (xylanase II); 6 (xylanase I)
Temperature optimum: 45 °C (xylanase I and II)
pH stability: 5 (60°C, xylanase I, most stable at, half-life: 20 min); 6 (60°C, xylanase II, most stable at, half-life: 75 min)
Purification: xylanase I and II

Shei, J.C.; Fratzke, A.R.; Frederick, M.M.; Frederick, J.R.; Reilly, P.J. Purification and characterization of endo-xylanases from Aspergillus niger. II. An enzyme of pI 4.5 (1985), Biotechnol. Bioeng., 27, 533-538.
Organisms: Aspergillus niger
Substrates and products: 1,4-beta-D-xylan + H2O -> ?
Inhibitors (-): Cr2+ (7.5 mM, strong inhibition); Cu2+ (7.5 mM, strong inhibition); Hg2+ (7.5 mM, strong inhibition); Mn2+ (7.5 mM, strong inhibition)
Molecular weight: 16500 Da (gel filtration)
pH optimum: 4.9
pH range: 3.5-6.5 (pH 3.5: about 40% of maximal activity, pH 6.5: about 35% of maximal activity)
Temperature optimum: 45 °C
pH stability: 5.5-5.6 (48°C, 50% loss of activity after 40 h)
Thermal stability: 48 °C (pH 5.5-5.6, half-life: 40 h)

Fournier, R.; Frederick, M.M.; Frederick, J.R.; Reilly, P.J. Purification and characterization of endo-xylanases from Aspergillus niger. III. An enzyme of pI 3.65 (1985), Biotechnol. Bioeng., 27, 539-546.
Organisms: Aspergillus niger
Substrates and products: 1,4-beta-D-xylan + H2O -> ? (soluble xylan and insoluble xylan only after arabinosyl-initiated branch points are removed; product: oligosaccharides of intermediate length especially xylotriose and xylopentaose); 1,4-beta-D-xylan + H2O -> ? (larchwood xylan; product: oligosaccharides of intermediate length especially xylotriose and xylopentaose); 4-nitrophenyl beta-D-xylopyranoside + H2O -> 4-nitrophenol + beta-D-xylopyranose; arabinogalactan + H2O -> ? (slight activity); carboxymethylcellulose + H2O -> ? (slight activity); glucomannan + H2O -> ? (slight activity); xyloheptaose + H2O -> xylobiose + xylotriose + xylotetraose; xylohexaose + H2O -> ?; xylopentaose + H2O -> ?
Metals and ions: Ca2+ (70 mM CaCl2, 50% activation)
Inhibitors (-): Hg2+
Subunits: x * 28000, SDS-PAGE
Molecular weight: 28000 Da (x * 28000, SDS-PAGE)
pH optimum: 5
pH range: 2.8-7.5 (pH 2.8: about 30% of maximal activity, pH 7.5: about 40% of maximal activity)
Temperature optimum: 42 °C

Johnson, K.G.; Harrison, B.A.; Schneider, H.; MacKenzie, C.R.; Fontana, J.D. Xylan-hydrolysing enzymes from Streptomyces spp. (1988), Enzyme Microb. Technol., 10, 403-409.
Organisms: Streptomyces flavogriseus, Streptomyces flavogriseus 45-CD, Streptomyces olivochromogenes, Streptomyces sp. C-248, Streptomyces sp. C-254, Streptomyces sp., Streptomyces sp. R-39
Substrates and products: 1,4-beta-D-xylan + H2O -> ? [Streptomyces sp., Streptomyces sp. C-248, Streptomyces sp. R-39, Streptomyces sp. C-254]
Localisation: extracellular [Streptomyces sp., Streptomyces olivochromogenes, Streptomyces flavogriseus]

Tan, L.U.L.; Mayers, P.; Saddler, J.N. Purification and characterization of a thermostable xylanase from a thermophilic fungus Thermoascus aurantiacus (1987), Can. J. Microbiol., 33, 689-692.
Organisms: Thermoascus aurantiacus, Thermoascus aurantiacus C436
Substrates and products: 1,4-beta-D-xylan + H2O -> ? [Thermoascus aurantiacus, Thermoascus aurantiacus C436]; xylan + H2O -> ? [Thermoascus aurantiacus, Thermoascus aurantiacus C436]
Inhibitors (-): Hg2+ (2 mM, complete loss of activity; 2 mM HgCl2, complete inactivation) [Thermoascus aurantiacus]; the xylanase was not affected by copper sulfate, zinc sulfate, calcium chloride, cobalt chloride, barium chloride, magnesium sulfate, and EDTA at concentrations of 2 mM [Thermoascus aurantiacus]; Pb(CH3COO)2 (2 mM, activity is reduced by 25%) [Thermoascus aurantiacus]; Pb2+ (2 mM, 25% loss of activity) [Thermoascus aurantiacus]
KM: for xylan (0.17% w/v, 50°C) [Thermoascus aurantiacus]
Specific activity: 42.4 µmol/min/mg [Thermoascus aurantiacus]
Subunits: monomer (1 * 32000, SDS-PAGE) [Thermoascus aurantiacus]
Molecular weight: 32000 Da [Thermoascus aurantiacus]; 32000 Da (1 * 32000, SDS-PAGE) [Thermoascus aurantiacus]
pH optimum: 5.1 [Thermoascus aurantiacus]
pH range: 3.5-7.5 (12% of maximal activity at pH 3.5 and at pH 7.5) [Thermoascus aurantiacus]
Temperature optimum: 80 °C [Thermoascus aurantiacus]
Temperature range: 70-85 °C (70°C: about 70% of maximal activity, 85°C: about 10% of maximal activity) [Thermoascus aurantiacus]
pI: 7.1 [Thermoascus aurantiacus]
Thermal stability: 60 °C (97 h, retains full activity) [Thermoascus aurantiacus]; 60 °C (retains full activity for 97 h) [Thermoascus aurantiacus]; 70 °C (24 h, retains full activity) [Thermoascus aurantiacus]; 70 °C (retains full activity for 24 h) [Thermoascus aurantiacus]; 80 °C (half-life: 54 min) [Thermoascus aurantiacus]

Tan, L.U.L.; Yu, E.K.C.; Louis-Seize, G.W.; Saddler, J.N. Inexpensive, paid procedure for bulk purification of cellulase-free beta-1,4-D-xylanase of high specific activity (1987), Biotechnol. Bioeng., 30, 96-100.
Organisms: Trichoderma harzianum
Substrates and products: 1,4-beta-D-xylan + H2O -> ? (oat spelt xylan)
Specific activity: 2400 µmol/min/mg
Purification: inexpensive, rapid procedure for bulk purification

Lee, S.F.; Forsberg, C.W.; Rattray, J.B. Purification and characterization of two endoxylanases from Clostridium acetobutylicum ATCC 824 (1987), Appl. Environ. Microbiol., 53, 644-650.
Organisms: Clostridium acetobutylicum
Substrates and products: 1,4-beta-D-xylan + H2O -> ? (larchwood xylan; product: xylanase A hydrolyzes larchwood xylan randomly, yielding xylohexaose, xylopentaose, xylotetraose, xylotriose and xylobiose. Xylanase B hydrolyzes xylan randomly with xylotriose and xylobiose as end products); lichenan + H2O -> ?
Inhibitors (-): Cu2+ (1 mM, 95% inhibition); EDTA (unaffected by 5 mM EDTA); Hg2+ (1 mM, complete inhibition of xylanase A and B); Pb2+ (1 mM, 60% inhibition of xylanase A)
Specific activity: 5.4 µmol/min/mg (xylanase A); 6.59 µmol/min/mg (xylanase B)
Subunits: monomer (1 * 65000, xylanase A, SDS-PAGE); monomer (1 * 29900, xylanase B, SDS-PAGE)
Molecular weight: 29500 Da (xylanase B, gel filtration); 29900 Da (1 * 29900, xylanase B, SDS-PAGE); 63000 Da (xylanase A, gel filtration); 65000 Da (1 * 65000, xylanase A, SDS-PAGE)
pH optimum: 5 (xylanase A); 5.5-6 (xylanase B)
pH stability: 3.5-7 (xylanase B, stable); 5.5-7 (xylanase A, stable)
Purification: xylanase A and xylanase B

Benjavongkulchai, E.; Spencer, M.S. Purification and characterization of barley-aleurone xylanase (1986), Planta, 169, 415-419.
Organisms: Hordeum vulgare
Substrates and products: 1,4-beta-D-xylan + H2O -> ?
Inhibitors (-): BrO3-; Cu2+; Hg2+; Zn2+ (strong inhibition)
Specific activity: 7.5 µmol/min/mg
Source tissue: seed (aleurone layer)
Subunits: x * 34000, SDS-PAGE
Molecular weight: 34000 Da (x * 34000, SDS-PAGE)
pH optimum: 5.5
Temperature optimum: 35 °C
pH stability: 5-6 (most stable at); 5.5 (optimal stability)
Storage: 0-4°C, stable at

Morosoli, R.; Bertrand, J.L.; Mondou, F.; Shareck, F.; Kluepfel, D. Purification and properties of a xylanase from Streptomyces lividans (1986), Biochem. J., 239, 587-592.
Organisms: Streptomyces lividans
Substrates and products: 1,4-beta-D-xylan + H2O -> ? (product: production of xylobiose, a mixture of xylo-oligosaccharides and a small amount of xylose)
Localisation: extracellular
Post-translational modification: no modification (contains no carbohydrate)
Subunits: x * 43000, SDS-PAGE
Molecular weight: 43000 Da (x * 43000, SDS-PAGE)
pH optimum: 6
pH range: 5-7 (pH 5.0: about 45% of maximal activity, pH 7.0: about 65% of maximal activity)
Temperature optimum: 60 °C
Temperature range: 50-70 °C (50°C: about 60% of maximal activity, 70°C: about 75% of maximal activity)
Thermal stability: 37 °C (pH 6.0, 24 h, stable); 43 °C (pH 6.0, 24 h, about 20% loss of activity); 50 °C (pH 6.0, 24 h, about 80% loss of activity)

Enzyme: EC 3.2.1.8: endo-1,4-beta-xylanase.
Class: Hydrolases > Glycosylases > Glycosidases, i.e. enzymes that hydrolyse O- and S-glycosyl compounds
Synonyms: More, xylanase, endo-(1--> 4)-beta-xylanase, (1--> 4)-beta-xylan 4-xylanohydrolase, xylanase, endo-1,4-, beta-1,4-xylanase, endo-1,4-xylanase, endo-beta-1,4-xylanase, endo-1,4-beta-D-xylanase, beta-1,4-xylan xylanohydrolase, beta-xylanase, beta-1,4-D-xylanase, 1,4-beta-xylan xylanohydrolase, beta-D-xylanase, GXYN, 1,4-beta-D-xylan xylanohydrolase, 1,4-beta-D-xylan xylanohydrolase 22, 34 kDa xylanase, endo-1,4-beta-xylanase, endoxylanase, FIA-xylanase, ORF4, TAXI, X34, XYLA, Xylanase 22, XYLD, XYLY, XynA, Xa, endo(1-4)beta-xylanase, (1-4)-beta-xylan 4-xylanohydrolase, endo-1,4-beta-xylanase II, XYNII, endoxylanase I, XYL1, Xyl I, beta-1,4-xylan hydrolase, XynIII, xylanase 10B, Xys1delta, Xys1, EXY1, XynT, xylanase B, XynB, basic xylanase, 1,4-beta-xylanase, Xyl, Xyn10B, pXyl, XT6, xylanase 10C, xylanase 10A, TmxB, xylanase A, Btx, XylE, XylC, XynZ, XynC, XynD, TRX II, endo-(1,4)-beta-xylanase, xylanase 11A, GHF 11 endoxylanase, GHF 10 endoxylanase, family 11 endoxylanase, BSXY, endo-beta-(1'4)-xylanase, GH 10 xylanase, xylanase Xyl10A, xylanase 43A, GH 11 xylanase, xylanase Xyl11A, xylanase 11J, xylanase C, X-I, X-II, 1,4-beta-D-xylan-xylanohydrolase, Xyn II, Xyn11A, GH11 xylanase, endo-beta-(1,4)-xylanase, XylB, xylanase I, BlxA, BSX, beta-1,4-endoxylanase, XylF2, Xyl II, glycoside hydrolase family 11 endoxylanase, XYL2, SSO1354 protein, TLX, bifunctional cellulase/xylanase, XynAS27, XynS20, xylanase 1, Xyn1, EGXA, xylanase J, XynJ, family 11 xylanase, Xyn11, Xyl30, XynY, Xyn10A, family-10 endo-1,4-beta-xylanase, Xyn10, G/11 endo-1,4-beta-xylanase, xylanase 11 A, XynBS27, XynAS9, SoxB, SlxB, AnxB, beta-1,4endoxylanase, XYL1p, PhX33, PhX20, Xyn3, Xyn5, xylanase II, Bcx, Mxyn10, Rut C-30, Xyn2, endo-beta-1,4-xylanase2, XynA19, XynA119, alkaline active xylanase, beta-endoxylanase, xylanase 2, XYL10C, AMX-4 xylanase, GH10 endo-beta-1,4-xylanase, XylG, Xln-1, XYN11F63, Xyn11NX, endo-xylanase, XynE2, XynB18, RuCelA, bifunctional xylanase/endoglucanase, XynS14, endo-beta-1,4-xylanase 2, XynA4, GH10 xylanase D, XylX, acidophilic endo-1,4-beta-xylanase, XYN10G5, KRICT PX1, xylH, XynSW1, Xyl10A, XylB8, Xyl11, Xyn-b39, XynSW3, xylanase bI, xylanase bII, xylanase III, XynGH30, GH43B6, Abf51A, Axy43A, FOTG_15646, Tfu_1213, Xyl10B, Xyn30A, Cthe_3012, Xyn10E, MalAC0309_0409, XynE15, MROS_2091, Xyl2091, MROS_2090, Xyl2090, MROS_2495, Xyl2495, XynG1, XynGR40, Xyn-Lxy, SCO5931, xylM, alkaline xylanase, Xyn12.2, Calow_0124, Xyn III, Tpet_0854, Abf62A-Axe6A, Acel_0180, ctendo7, GH7 endoglucanase, CTHT_0045780, bifunctional endoglucanase/xylanase, TtGH8, SipoEnXyn10A, endoxylanase NtSymX11, xylanase XynZF-2, xylanase LC9, GC25 xylanase, xysA, beta-1, 4-endoxylanase, AfXynA, xlnA, endo-acting beta-1,4-xylanase, PsGH10A, Pedsa_2704, endo-beta-1, 4-xylanase, MYCTH_56237, MYCTH_49824, family 30 glycoside hydrolase subfamily 8 glucuronoxylan endo-beta-1,4-xylanase, CtXynGH30, TERTU_4506, glycoside hydrolase family 8 domain protein, GH-10 endo-1,4-beta-xylanase, XYN10Ks_480, GH-11 endo-1,4-beta-xylanase, XYN11Ks_480, endoxylanase Xys1DELTA, Wxl1, Xyn162, AfXynB, xlnB, AxB8, RrXyn11A
KEGG pathways: Biosynthesis of secondary metabolites; Galactose metabolism; Starch and sucrose metabolism
MetaCyc pathways: (1,4)-beta-D-xylan degradation; cellulose and hemicellulose degradation (cellulolosome); sucrose degradation III (sucrose invertase); sucrose degradation V (sucrose alpha-glucosidase)
Sakka 1994, Protein: xylanase A [Thermoclostridium stercorarium, Thermoclostridium stercorarium F-9]
Iefuji 1996, Protein: S-2, acid xylanase
Yamaura 1997, Protein: de Ordigny
Matsuo 1988, Protein: var. sulfurea
Stewart 1988, Protein: Fresenius
Jurasek 1988, Protein: xylanase A
Akiba 1988, Protein: strains W1 (JCM 2888) and W2 (JCM 2889)
Khowala 1988, Protein: endoxylanase D and X
Okazaki 1985, Protein: strains W1 (JCM 2888) and W2 (JCM 2889)
Matsuo 1985, Protein: var. sulfurea
Johnson 1988, Protein: weak activity [Streptomyces sp., Streptomyces sp. R-39]
Lee 1987, Protein: ATCC 824
Morosoli 1986, Protein: cellulase-negative mutant strain of Streptomyces lividans 1326